Zfpm1 (MGI:MGI:1095400)
Organism: Mus musculus
Type: Gene Ontology causal activity model

Annotated activities:
- Zfpm1 has RNA polymerase II-specific DNA-binding transcription factor binding; input Nfe2 [PMID 9230307]
- Zfpm1 acts causally upstream of or within erythrocyte differentiation [PMID 20010697]
- Zfpm1 acts causally upstream of or within granulocyte differentiation [PMID 20010697]
- Zfpm1 acts causally upstream of or within heart development (results in development of interatrial septum) [PMID 14614148]
- Zfpm1 acts causally upstream of or within negative regulation of transcription by RNA polymerase II [PMID 12923059]
- Zfpm1 acts causally upstream of or within heart development (results in development of heart right ventricle) [PMID 14614148]
- Zfpm1 acts causally upstream of or within homeostasis of number of cells [PMID 20643340]
- Zfpm1 acts causally upstream of or within positive regulation of transcription by RNA polymerase II (input Nfe2) [PMID 9230307]
- Zfpm1 acts causally upstream of or within primitive erythrocyte differentiation [PMID 9553047]
- Zfpm1 acts causally upstream of or within definitive erythrocyte differentiation [PMID 9553047]
- Zfpm1 acts causally upstream of or within heart development (results in development of interventricular septum) [PMID 14614148]
- Zfpm1 acts causally upstream of or within megakaryocyte development [PMID 20010697]
- Zfpm1 acts causally upstream of or within heart development (results in development of heart valve) [PMID 14614148]
- Zfpm1 acts causally upstream of or within megakaryocyte differentiation [PMID 9553047]
- Zfpm1 acts causally upstream of or within regulation of chemokine production [PMID 20643340]
- Zfpm1 has protein binding; input Ctbp2 [PMID 11940669]
- Zfpm1 has protein binding; input Gata1 [PMID 9230307]
- Zfpm1 has protein binding; input Mta2 [PMID 19654328]
- Zfpm1 has protein binding [PMID 20010697]
- Zfpm1 has transcription corepressor activity [PMID 12923059]
Other statements:
- PR:000027818 (located in cytoplasm) [PMID 19654328]
- PR:000027818 (located in nucleus) [PMID 19654328]
- Zfpm1 (located in cytoplasm) [PMID 19654328]
- Zfpm1 (located in nucleus) [PMID 12923059]
- Zfpm1 (located in nucleus) [PMID 19654328]